# C3ar1
Organism: Mus musculus
Protein name: C3a anaphylatoxin chemotactic receptor

Ligands in cell-cell communication lists:
- C3 (Complement C3): listed by Baccin 2020, Cain 2020, CellChatDB v2, CellTalkDB, ConnectomeDB2025, Ding 2016, LIANA mouse consensus, NicheNet v1, OmniPath ligrecextra, Skelly 2018; COMPLEMENT signalling; secreted signaling; KEGG: mmu04080; inferred from the human pair; stimulation; secreted ligand; curators' verdict: not expressed; PMID 28928734, 11342658, 20527893, 9476119, 8702752, 37169960, 37852260, 8765043
- C4a (Complement C4-A): listed by CellChatDB v2, LIANA mouse consensus, Yuzwa 2016; COMPLEMENT signalling; secreted signaling; PMID 16234578
- C4b (Complement C4-B): listed by Baccin 2020, LIANA mouse consensus, OmniPath ligrecextra; secreted ligand; curators' verdict: not expressed; PMID 9725198, 16234578
- Agt (Angiotensinogen): listed by NicheNet v1; predicted
- Anxa1 (Annexin A1): listed by NicheNet v1; predicted
- Apln (Apelin): listed by NicheNet v1; predicted
- App (Amyloid-beta precursor protein): listed by NicheNet v1; predicted
- C3A: listed by Yuzwa 2016
- Ccl19 (C-C motif chemokine 19): listed by NicheNet v1; predicted
- Ccl20 (C-C motif chemokine 20): listed by NicheNet v1; predicted
- Ccl21a (C-C motif chemokine 21a): listed by NicheNet v1; predicted
- Ccl25 (C-C motif chemokine 25): listed by NicheNet v1; predicted
- Ccl28 (C-C motif chemokine 28): listed by NicheNet v1; predicted
- Ccl5 (C-C motif chemokine 5): listed by NicheNet v1; predicted
- Cd14 (Monocyte differentiation antigen CD14): listed by CellTalkDB; PMID 22232682
- Cort (Cortistatin): listed by NicheNet v1; predicted
- Cxcl1 (Growth-regulated alpha protein): listed by NicheNet v1; predicted
- Cxcl10 (C-X-C motif chemokine 10): listed by NicheNet v1; predicted
- Cxcl11 (C-X-C motif chemokine 11): listed by NicheNet v1; predicted
- Cxcl12 (Stromal cell-derived factor 1): listed by NicheNet v1; predicted
- Cxcl13 (C-X-C motif chemokine 13): listed by NicheNet v1; predicted
- Cxcl16 (C-X-C motif chemokine 16): listed by NicheNet v1; predicted
- Cxcl2 (C-X-C motif chemokine 2): listed by NicheNet v1; predicted
- Cxcl5 (C-X-C motif chemokine 5): listed by NicheNet v1; predicted
- Cxcl9 (C-X-C motif chemokine 9): listed by NicheNet v1; predicted
- Gal (Galanin peptides): listed by NicheNet v1; predicted
- Gm13306: listed by NicheNet v1; predicted
- Hc: listed by NicheNet v1; predicted
- Hebp1 (Heme-binding protein 1): listed by NicheNet v1; predicted
- Insl5 (Insulin-like peptide INSL5): listed by NicheNet v1; predicted
- Kng1 (Kininogen-1): listed by NicheNet v1; predicted
- Nms (Neuromedin-S): listed by NicheNet v1; predicted
- Nmu (Neuromedin-U): listed by NicheNet v1; predicted
- Npb (Neuropeptide B): listed by NicheNet v1; predicted
- Npw: listed by NicheNet v1; predicted
- Npy (Pro-neuropeptide Y): listed by NicheNet v1; predicted
- Pdyn (Proenkephalin-B): listed by NicheNet v1; predicted
- Penk (Proenkephalin-A): listed by NicheNet v1; predicted
- Pf4 (Platelet factor 4): listed by NicheNet v1; predicted
- Pmch (Pro-MCH): listed by NicheNet v1; predicted
- Pnoc (Prepronociceptin): listed by NicheNet v1; predicted
- Pomc (Pro-opiomelanocortin): listed by NicheNet v1; predicted
- Ppbp: listed by NicheNet v1; predicted
- Ppy (Pancreatic polypeptide prohormone): listed by NicheNet v1; predicted
- Pyy (Peptide YY): listed by NicheNet v1; predicted
- Rln3 (Relaxin-3): listed by NicheNet v1; predicted
- Saa1 (Serum amyloid A-1 protein): listed by NicheNet v1; predicted
- Sst (Somatostatin): listed by NicheNet v1; predicted